Base excision repair of AP sites

Organism: Plasmodium falciparum 3D7
Source: Malaria Parasite Metabolic Pathways (MPMP)

Category: Genetic Information Processing > Replication

Roles in the map and the genes that fill them:
- 3 - exonuclease (EC 3.1.11.1): PF3D7_0204800 (3'-5' exonuclease, putative)
- 3 - exonuclease (EC 3.1.13.-): PF3D7_1449700 (exosome complex exonuclease RRP6)
- 3'-5' exonuclease, putative (EC 3.1.11.1): PF3D7_0824100
- 3'-exonuclease (EC 3.1.11.1): PF3D7_0105900 (3'-5' exonuclease, putative); PF3D7_0204800 (3'-5' exonuclease, putative)
- AP endonuclease (EC 4.2.99.18): PF3D7_0305600 (AP endonuclease (DNA-[apurinic or apyrimidinic site] lyase), putative); PF3D7_0614800 (endonuclease III homologue, putative); PF3D7_1332600 (DNA-(apurinic or apyrimidinic site) lyase 1)
- AP endonuclease (EC 3.2.2.-): PF3D7_0917100 (N-glycosylase/DNA lyase, putative)
- DNA endonuclease (EC 3.2.2.17): PF3D7_0408500 (flap endonuclease 1)
- DNA ligase I (EC 6.5.1.1): PF3D7_1304100
- DNA polymerase d or e (EC 2.7.7.7): PF3D7_0630300 (DNA polymerase epsilon catalytic subunit A, putative); PF3D7_1017000 (DNA polymerase delta catalytic subunit); PF3D7_1234300 (DNA polymerase epsilon subunit B, putative)
- DNA polymerase e (EC 2.7.7.7): PF3D7_0630300 (DNA polymerase epsilon catalytic subunit A, putative); PF3D7_1234300 (DNA polymerase epsilon subunit B, putative)
- DNA repair and recombination protein rad54, putative (EC 3.6.4.12): PF3D7_0803400 (DNA repair and recombination protein RAD54, putative)
- DNA repair endonuclease XPF, putative (EC 3.1.21.1): PF3D7_1368800
- DNA repair protein rad2 (EC 4.2.99.18): PF3D7_0206000 (DNA repair protein RAD2, putative)
- Endonuclease (EC 3.1.21.1): PF3D7_0203300 (ERCC1 nucleotide excision repair protein, putative)
- Endonuclease (EC 3.2.2.17): PF3D7_0408500 (flap endonuclease 1)
- Endonuclease (EC 4.2.99.18): PF3D7_1008200 (flap endonuclease, putative)
- FANCJ-like helicase, putative (EC 3.6.4.12): PF3D7_1408400
- Helicase (EC 3.6.4.13): PF3D7_0504200 (ATP-dependent RNA helicase ddx27, putative)
- Helicase (EC 3.6.4.12): PF3D7_0604600 (DNA helicase, putative); PF3D7_0918600 (ATP-dependent DNA helicase Q1; bloom protein homolog); PF3D7_1343400 (DNA repair protein RAD5, putative); PF3D7_1357500 (DNA helicase, putative); PF3D7_1362200 (RuvB-like helicase 3); PF3D7_1429900 (ADP-dependent DNA helicase RecQ)
- TFIIH basal transcription factor complex helicase XBP subunit, putative (EC 3.6.4.12): PF3D7_1037600
- TFIIH basal transcription factor complex helicase XPD subunit (EC 3.6.4.12): PF3D7_0934100
